18-HEPE (cpd41725) in ModelSEED biochemistry

formula C20H29O3, charge -1; SMILES CCC(O)/C=C/C=C\C/C=C\C/C=C\C/C=C\CCCC(=O)[O-]; InChIKey LRWYBGFSVUBWMO-UXNZXXPISA-M

Synonyms: (+/-)18-HEPE; (5Z,8Z,11Z,14Z,16E)-18-hydroxyicosa-5,8,11,14,16-pentaenoate; (5Z,8Z,11Z,14Z,16E)-18-hydroxyicosapentaenoate; 18-hydroxy-(5Z,8Z,11Z,14Z,16E)-eicosapentaenoate; 18-hydroxy-(5Z,8Z,11Z,14Z,16E)-icosapentaenoate

MetaCyc 18-HEPE; ChEBI 90825

Formed in:
- O2 + Eicosapentaenoic acid + Donor-H2 <=> H2O + Acceptor + 18-HEPE (rxn59438)
Consumed in:
- O2 + 18-HEPE => (5S)-hydroperoxy-18-hydroxy-(7E,9E,11Z,14Z,16E)-eicosapentaenoate (rxn52705)
- O2 + 18-HEPE => Resolvin E1 (rxn60223)